USP16 (ubiquitin specific peptidase 16)
Signalling relations curated in SPIKE. Organism: Homo sapiens.

- Downstream: USP16 activates (+) H2A by deubiqitination, acting on H2AZ1 [Sowa 2009, PMID 19615732]
- Interacts with: CDK1 (IP) [PMID 16189514]